Reaction: H+ + NADPH + O2 + Aminopyrine <-> H2O + NADP+ + Formaldehyde + Noramidopyrine (SABIO-RK)
MetaNetX Reaction: MNXR172057

Gallus gallus: unspecific monooxygenase (EC 1.14.14.1), cyp3A37 (Q9PU44). Source: Effects of orally applied butyrate bolus on histone acetylation and cytochrome P450 enzyme activity in the liver of chicken - a randomized controlled trial (PMID 23336999).
  - O2 + H+ + NADPH + Aminopyrine => H2O + Formaldehyde + Noramidopyrine + NADP+; tissue liver; pH 7.4, 37 °C; concentration(NADPH) 0.0005 M, concentration(Aminopyrine) 0 to 0.01 M, Km(Aminopyrine) 0.00107 ± 0.00024 M, Vmax 3.667e-06 ± 1e-06 mol s^-1 g^-1
  - O2 + NADPH + Aminopyrine + H+ => H2O + Noramidopyrine + NADP+ + Formaldehyde; tissue liver; pH 7.4, 37 °C; concentration(Aminopyrine) 0 to 0.01 M, Km(Aminopyrine) 0.0012 ± 0.00033 M, Vmax 3.5e-06 ± 6.667e-07 mol s^-1 g^-1, concentration(NADPH) 0.0005 M
  - Aminopyrine + H+ + O2 + NADPH => Noramidopyrine + NADP+ + H2O + Formaldehyde; tissue liver; pH 7.4, 37 °C; Km(Aminopyrine) 0.00057 ± 0.00015 M, concentration(Aminopyrine) 0 to 0.01 M, concentration(NADPH) 0.0005 M, Vmax 2.833e-06 ± 5e-07 mol s^-1 g^-1
  - H+ + Aminopyrine + NADPH + O2 => Formaldehyde + Noramidopyrine + NADP+ + H2O; tissue liver; pH 7.4, 37 °C; concentration(NADPH) 0.0005 M, concentration(Aminopyrine) 0 to 0.01 M, Km(Aminopyrine) 0.00102 ± 0.00014 M, Vmax 6.333e-06 ± 1.667e-07 mol s^-1 g^-1